# PGK1 (phosphoglycerate kinase 1)

Organism: Homo sapiens
Source: iPTMnet

Substrates (phosphorylation sites) (1):
- PDK1 (pyruvate dehydrogenase kinase 1): T338 (RLIMS-P); PMID 26942675
